SEED subsystem: Arginine Biosynthesis extended

================VARIANT CODES:=================================

1.0 - complete set of de novo agrinine biosynthetic pathway functions, with the presence of both ArgA and ArgJ

1.1 - Arg J fulfils both the first and the fifth catalytic steps of the pathway.

1.2 - instead of ArgF there is an enzyme ArgF1(ArgF')- N-acetylornithine carbamoyltransferase (EC 2.1.3.9)- which catalyzes the carbamylation of N-acetyl-L-ornithine instead of L-ornithine (as in all Xanthomonas);

2.0 - no ArgJ and ArgA - like in all Bacteroides fragilis

3.0 - no ArgJ and ArgE - like in all Campylobacters except Campylobacter fetus subsp. fetus;

-1 - organism apparently does not synthesize agrinine

===============Notes:=============================

ArgJ: Ornithine acetyltransferase (mono or bifunctional) annotated in Seed as: Glutamate N-acetyltransferase (EC 2.3.1.35) / Amino-acid acetyltransferase (EC 2.3.1.1)

ArgJ a is bi-functional protein and can complement absence of ArgA or ArgE.

In the arginine biosynthetic pathway of the vast majority of prokaryotes, the formation of ornithine is catalyzed by an enzyme transferring the acetyl group of N-alpha-acetylornithine to glutamate (ornithine acetyltransferase [OATase]) (argJ encoded). In many bacteria of gamma and delta groups of the class Proteobacteria ornithine is produced from N-alpha-acetylornithine by a deacylase, acetylornithinase (AOase) (argE encoded).

In C. glutamicum ornithine acetyltransferase appears monofunctional.
In E.coli, Salmonellae: Amino-acid acetyltransferase (EC 2.3.1.1) clusters with cell wall lysis related genes, ArgE- clusters with agrinine biosynthetic pathway.

ArgE-homology to dapE: N-succinyl-L,L-diaminopimelate desuccinylase (EC 3.5.1.18)
Protein fig|196164.1.peg.1523: Corynebacterium efficiens YS-314 - substitution for ArgE??-clusters with other arg. biosynthesis genes. Alpha-aminoadopate pathway of lysine biosynthesis is functionally and evolutionarily related to arginine biosynthesis.

======== ArgF1 - ArgE pathway (see diagram and Ref.2)- variant 1.2 ========================

This is a variation found in several eubacteria. While in most of the prokaryotic and eukaryotic organisms N-acetyl-L-ornithine is deacetylate to L-ornithine, which is subsequntly transcarbamylated to form citrulline, in this variant N-acetyl-L-ornithine is not deacetylated. Instead, it is transcarbamylated directly by the enzyme acetylornithine transcarbamylase, resulting in N-acetyl-L-citrulline.
The enzyme acetylornithine deacetylase can accept N-acetyl-L-citrulline as a substrate, and deacetylates it into citrulline.

======== REFERENCES: ===============

1a. Xu Y, Labedan B, Glansdorff N. Surprising arginine biosynthesis: a reappraisal of the enzymology and evolution of the pathway in microorganisms. Microbiol Mol Biol Rev. 2007 Mar;71(1):36-47. Review. PMID: 17347518

1. Xu Y, Glansdorff N, Labedan B. Bioinformatic analysis of an unusual gene-enzyme relationship in the arginine biosynthetic pathway among marine gamma proteobacteria: implications concerning the formation of N-acetylated intermediates in prokaryotes. BMC Genomics. 2006 Jan 12;7(1):4. PMID: 16409639.

2. Martin PR, Mulks MH. Sequence analysis and complementation studies of the argJ gene encoding ornithine acetyltransferase from Neisseria gonorrhoeae.
J Bacteriol. 1992 Apr;174(8):2694-701.

3. H. Morizono, J. Cabrera-Luque, D. Shi, R. Gallegos, S. Yamaguchi, X. Yu, N. M. Allewell, M. H. Malamy, and M. Tuchman. Acetylornithine transcarbamylase: a novel enzyme in arginine biosynthesis. J. Bacteriol., April 1, 2006; 188(8): 2974 - 2982.

4. Baetens M, Legrain C, Boyen A, Glansdorff N. Genes and enzymes of the acetyl cycle of arginine biosynthesis in the extreme thermophilic bacterium Thermus thermophilus HB27.Microbiology. 1998 Feb;144 ( Pt 2):479-92.

5. Sakanyan V, Petrosyan P, Lecocq M, Boyen A, Legrain C, Demarez M, Hallet JN, Glansdorff N.
Genes and enzymes of the acetyl cycle of arginine biosynthesis in Corynebacterium glutamicum: enzyme evolution in the early steps of the arginine pathway.Microbiology. 1996 Jan;142 ( Pt 1):99-108.

6. Ledwidge R, Blanchard JS. The dual biosynthetic capability of N-acetylornithine aminotransferase in arginine and lysine biosynthesis.Biochemistry. 1999 Mar 9;38(10):3019-24. PMID: 10074354.

7. Fernandez-Murga ML, Gil-Ortiz F, Llacer J, Rubio V. Arginine biosynthesis in Thermotoga maritima: characterization of the arginine-sensitive N-acetyl-L-glutamate kinase. J Bacteriol. 2004;186:6142–6149.





ScenarioInput CompoundsOutput CompoundsPaint on MapStatus in 240292.3



Arginine and proline metabolism (link to KEGG)Reactions not in Maps 
ReactionReactantsProductsIn ScenariosIn Organism

Literature:
Bioinformatic analysis of an unusual gene-enzyme relationship in the arginine biosynthetic pathway among marine gamma proteobacteria: implications concerning the formation of N-acetylated intermediates in prokaryotes. Xu Y BMC genomics 2006 Jan 12, PMID 16409639
16585758
Surprising arginine biosynthesis: a reappraisal of the enzymology and evolution of the pathway in microorganisms. Xu Y Microbiology and molecular biology reviews : MMBR 2007 Mar, PMID 17347518